TPD52 (tumor protein D52)
Signalling relations curated in SPIKE. Organism: Homo sapiens.

Interacts with: IKBKE (Y2H) [PMID 17145710]; TPD52L3 (Y2H) [PMID 17145710]; TPD52L1 (IP) [PMID 16189514]; TPD52L2 (Y2H) [PMID 17145710]; MAL2 (IP) [PMID 16189514]; YWHAZ [PMID 15161933]